RNA(n)-3'-adenine ribonucleotide = 2',3'-cyclophospho-AMP + RNA(n)
Rhea reaction RHEA:78159

Left side:
- RNA(n)-3'-adenine ribonucleotide: POLYMER:17347; formula C10H13N5O7P(C5H7O6PR)n, charge (-1)(-1)n; polymer of CHEBI:173115
Right side:
- 2',3'-cyclophospho-AMP [2',3'-cyclic AMP(1−)]: CHEBI:60879; formula C10H11N5O6P, charge -1; SMILES Nc1ncnc2c1ncn2[C@@H]1O[C@H](CO)[C@H]2OP(=O)([O-])O[C@H]21
- RNA(n): POLYMER:14527; formula H2O(C5H7O6PR)n, charge (0)(-1)n; polymer of CHEBI:140395
Status: preliminary, chemically balanced.
Comment: Candidate for PRELIMINARY status

Literature: PMID:35597242
